Pathway: dTMP biosynthesis via salvage pathway
Organism: Shewanella sp. (strain MR-7)

Class: Pyrimidine metabolism

Sub-pathway: dTMP from thymine
Step 1 of 2: Thymidine phosphorylase, gene deoA (Shewmr7_1103), UniProt Q0HXQ3, EC 2.4.2.4
  thymidine + phosphate = 2-deoxy-alpha-D-ribose 1-phosphate + thymine [RHEA:16037]
  Evidence for the pathway: by sequence model
